SYK (Homo sapiens): relations recorded in Comparative Toxicogenomics Database
Gene-to-gene relations here were derived automatically, often by joining two papers through a shared chemical. They need not mean that one gene acts on the other.

SYK controls consumption of leukotriene C4 [PMID 17030235].
SYK has its expression controlled by NOG [PMID 27188386]; TGFB1 [PMID 30165855].
SYK has its state changed by COL1A1; CXCL8; P2RY12 [PMID 12606772].
SYK is affected by 17beta-estradiol [PMID 30165855]; 2,2',4,4'-Tetrabromodiphenyl ether [PMID 31675489]; 2,4-dibromophenyl 2,4,6-tribromophenyl ether [PMID 31675489]; 2-palmitoylglycerol [PMID 37199045]; 3,3',4,4'-tetrachlorobiphenyl [PMID 20638727]; 5-aza-2'-deoxycytidine [PMID 17145863]; 7,9-dihydro-1H-purine-2,6,8(3H)-trione [PMID 29960001]; Arsenic Trioxide [PMID 19925860, 20458559]; Citalopram [PMID 30592962]; Citalopram analog [PMID 30592962]; Copper [PMID 30911355]; Glyphosate [PMID 31295307]; N(alpha)-methyl-L-tryptophan [PMID 31054353]; Resveratrol [PMID 23557933, 24832111, 26482867]; acrolein [PMID 32845096]; aflatoxin B1 [PMID 27153756]; all-trans-retinoic acid [PMID 20488242, 23724009, 33167477]; apigenin [PMID 29960001]; benzo[a]pyrene [PMID 26314263, 27901495]; biochanin A [PMID 22387535]; bisphenol A [PMID 25181051, 25912373, 31601247, 31675489, 37257343]; cangrelor [PMID 12606772]; chelator [PMID 30911355]; cisplatin [PMID 27392435]; cobalt dichloride [PMID 26314263].
SYK is affected by cyclosporin A [PMID 20106945]; decabromodiphenyl ether [PMID 31675489]; dorsomorphin [PMID 27188386]; entinostat [PMID 26272509, 27188386]; genistein [PMID 22387535]; methyl methanesulfonate [PMID 23649840]; nickel atom [PMID 23195993, 25583101]; ochratoxin A [PMID 26314263]; ozone [PMID 32845096]; panobinostat [PMID 26272509, 27188386]; phenylmercury acetate [PMID 26272509, 27188386]; quercetin 4'-O-beta-D-glucopyranoside [PMID 15613018]; rigosertib [PMID 25472472]; tributylstannane [PMID 26314263]; valproic acid [PMID 23179753, 23527032, 24383497, 24935251, 25064622, 25979313 and 2 more].
SYK is in a complex with FCER1G; PTPN11; SLC6A4.